EC 3.1.4.39: alkylglycerophosphoethanolamine phosphodiesterase (BRENDA) (part 9 of 10)
Reaction: 1-alkyl-sn-glycero-3-phosphoethanolamine + H2O = 1-alkyl-sn-glycerol 3-phosphate + ethanolamine

Application:
- regulates cell growth, motility, and angiogenesis; Rattus norvegicus [Koike 2006]
- analysis (the purified ATX protein is enzymatically active and biologically functional, offering a useful tool for further biological and structural studies of this important enzyme); Homo sapiens [Song 2010]
- diagnostics (lysoPLD assay can be applied to clinical laboratory testing. Serum lysoPLD activity in healthy female subjects is significantly higher than that in male subjects. It seems likely that lysoPLD and its product lysophosphatidic acid participate in female reproductive biology. lysoPLD assay method seems to be promising for laboratory testing because it allows easy handling of the samples); Homo sapiens [Nakamura 2007]
- drug development (ATX is a target for cancer treatment); Homo sapiens [Tania 2010]
- drug development (the enzyme is a good target for small molecule inhibitors); Homo sapiens [Perrakis 2014]
- drug development (to inhibit lysophosphatidic acid production in the blood. Inhibition of autotaxin/lysoPLD activity by small molecules could be an effective new therapeutic approach for cancer and possibly cardiovascular disease); Mammalia [Morris 2007]
- drug development ATX is one of the target molecules for cancer therapy, therefore the immuno-neutralization by an antibody which is able to recognize the catalytic site, or the low molecular weight chemical inhibitors based on structural biology should be a useful tool for prevention or treatment of tumor progression and metastasis; Homo sapiens [Haga 2008]
- medicine (autotaxin gene expression is significantly higher in neoplastic endometrium compared with normal tissue. The expression of autotaxin is significantly elevated in type I endometrial cancer compared to type II, in premenopausal women and in patients affected either by obesity or diabetes); Homo sapiens [Mazzocca 2018]
- medicine (autotaxin is an attractive target for the anticancer therapeutics that inhibit angiogenesis, invasion, and migration); Homo sapiens [Jiang 2011]
- medicine (inhibitors of autotaxin can be used as a therapy for the treatment of cancer); Rattus norvegicus [Jansen 2009b]
- medicine (is an attractive target for cancer therapy); Homo sapiens [Inoue 2011]
- medicine (promotes tumor cell motility, experimental metastasis, and angiogenesis); Streptomyces chromofuscus [van Meeteren 2005]
- medicine (stimulates cell proliferation, cell motility and angiogenesis); Rattus norvegicus [Jansen 2005]
- medicine (survival factor, preventing serum-deprivation induced apoptosis in fibroblasts through extracellular activation of LPA signaling pathway); Homo sapiens [Song 2005]
- medicine (the autotaxin-lysophosphatidic acid receptor axis is a rich therapeutic target in cancer); Homo sapiens [Liu 2009]
- medicine (tumor cell motility-stimulating factor); Homo sapiens [Kehlen 2004, Clair 2005a, Clair 2005b]
- medicine (tumor cell motility-stimulating factor, implicated in the progression of tumor); Homo sapiens [Ward 1988, Kishi 2006]
- medicine (tumor cell motility-stimulating factor, represents a potential target for cancer therapy); Mus musculus [Hama 2004]
- molecular biology (is involved in the regulation of IL-8 and CD54 gene); Homo sapiens [Kehlen 2004]

Names used:
- molecular identity of autotoxin and enzyme; Homo sapiens [Xie 2004]
- (ecto)nucleotide pyrophosphatase/phosphodiesterase 2 [(E)NPP2] (multi-functional and multi-modular, 3 splice variants/isoforms of ATX identified in both human and mouse (autotaxin alpha, beta and gamma, with autotaxin gamma being identical to PD-Ialpha)); Homo sapiens [Yuelling 2008]
- ATX; Homo sapiens, Mus musculus, Streptomyces chromofuscus, Rattus norvegicus, Danio rerio, Loxosceles sp. [Song 2005, Hama 2004, van Meeteren 2005, Jansen 2005, Clair 2005a, Ferguson 2006, Clair 2005b, Pradere 2007, Tanaka 2006, van Meeteren 2006, Nakasaki 2008, van Meeteren 2008, Federico 2008, Seifert 2008, Wakelam 2008, Iwasawa 2009, Li 2009, Hoeglund 2010a, Jansen 2009a, Liu 2009, Fotopoulou 2010, Endo 2009, Koike 2009, Hoeglund 2010b, Ma 2010]
- ATX; further papers [Koh 2009, Im 2010, David 2010, Albers 2010, Block 2010, Hausmann 2010, Tania 2010, East 2010, Jiang 2011, Song 2010, Ueda 2010, Saunders 2011, Fulkerson 2011, Yukiura 2011, Hausmann 2011, Nishimasu 2011, Kawaguchi 2013, Hausmann 2013, Rancoule 2014, Ino 2012, Wu 2014, Perrakis 2014, Hozumi 2013]
- ATX one of the well-known tumor malignant factors; Homo sapiens [Haga 2008]
- ATX/lysoPLD; Mus musculus [Albers 2010]
- ATX/NPP2; Homo sapiens [Ward 1988, Kishi 2006, Tanaka 2004, Kehlen 2004]
- AtxB; Danio rerio [Kise 2019]
- ATXgamma (from human brain cDNA libary, 889 amino acids, lacks exon 12, new human variant, named autotaxin gamma); Homo sapiens [Giganti 2008]
- autocrine motility factor; Rattus norvegicus [Hausmann 2013]
- autotaxin; Homo sapiens, Rattus norvegicus, Mus musculus, Streptomyces chromofuscus, Mammalia, Danio rerio, Loxosceles sp. [Ward 1988, Kishi 2006, Song 2005, Tanaka 2004, Koike 2006, Kehlen 2004, Hama 2004, van Meeteren 2005, Jansen 2005, Clair 2005a, Ferguson 2006, Clair 2005b, Pradere 2007, Savaskan 2007, Nakamura 2007, Tanaka 2006, Jansen 2007, Morris 2007, Haga 2008, Nakasaki 2008, van Meeteren 2008, Federico 2008, Pamuklar 2009, Seifert 2008, Wakelam 2008]
- autotaxin; further papers [Iwasawa 2009, Li 2009, Hoeglund 2010a, Jansen 2009a, Liu 2009, Fotopoulou 2010, Endo 2009, Jansen 2009b, Koike 2009, Hoeglund 2010b, Ma 2010, Koh 2009, David 2010, Albers 2010, Block 2010, Hausmann 2010, Inoue 2011, Tania 2010, Zhao 2011, East 2010, Jiang 2011, Song 2010, Ueda 2010, Saunders 2011, Fulkerson 2011]
- autotaxin; further papers [Yukiura 2011, Hausmann 2011, Nishimasu 2011, Hausmann 2013, Rancoule 2014, Wu 2014, Perrakis 2014, Hozumi 2013, Kise 2019, Mazzocca 2018]
- autotaxin (a secreted form of lysophospholipase D); Mus musculus [Im 2010]
- autotaxin (essential for blood vessel formation during development); Mus musculus [van Meeteren 2006]
- autotaxin (member of the phosphodiesterase family of enzymes); Mus musculus [Ferry 2007]
- autotaxin (type II ectonucleotide pyrophosphate phosphodiesterase enzyme, member of the nucleotide pyrophosphatase/phosphodiesterase family of ectoenzymes (E-NPP) that hydrolyze phosphodiester bonds of various nucleotides and nucleotide derivatives); Mus musculus, Homo sapiens [Giganti 2008]
- autotaxin (ATX); Mus musculus [Kanda 2008]
- autotaxin beta; Mus musculus [Giganti 2008]
- autotaxin gamma; Homo sapiens [Giganti 2008]
- autotaxin/lysoPLD (belongs to a family of six NPP enzymes, only autotaxin/lysoPLD has activity against phospho- and sphingolipid substrates); Mammalia, Homo sapiens [Morris 2007]
- ecto-nucleotide pyrophosphatase/phosphodiesterase-2; Mus musculus, Homo sapiens, Streptomyces chromofuscus, Loxosceles sp. [Perrakis 2014]
- ectonucleotide pyrophosphatase phosphodiesterase-2; Mus musculus, Homo sapiens [Pradere 2007, Li 2009]
- ectonucleotide pyrophosphatase/phosphodiesterase; Rattus norvegicus [Hausmann 2013]
- ectonucleotide pyrophosphatase/phosphodiesterase 2; Rattus norvegicus, Homo sapiens [Jansen 2007, Inoue 2011]
- ENPP; Rattus norvegicus [Hausmann 2013]
- ENPP2; Rattus norvegicus, Mus musculus, Homo sapiens [Koike 2006, Pradere 2007, Pamuklar 2009, Li 2009, Fotopoulou 2010, Hausmann 2010, Inoue 2011, Nishimasu 2011, Hausmann 2013, Mazzocca 2018]
- GDE1; Mus musculus [Tsuboi 2011]
- GDE4; Mus musculus [Tsuboi 2015]
- GDE7; Mus musculus, Homo sapiens [Rahman 2016]
- GDPD1; Mus musculus [Tsuboi 2015]
- GDPD3; Mus musculus, Homo sapiens [Rahman 2016]
- glycerophosphodiesterase; Mus musculus [Tsuboi 2011]
- hATX; Homo sapiens [Giganti 2008]
- Heminecrolysin; Hemiscorpius lepturus [Borchani 2013]
- human autotaxin; Homo sapiens [Haga 2008]
- human autotaxin alpha; Homo sapiens [Giganti 2008]
- human autotaxin beta; Homo sapiens [Giganti 2008]
- LPLD; Homo sapiens [Clair 2005a, Clair 2005b]
- lyso-PLD; Rattus norvegicus, Mus musculus, Homo sapiens [Sugimoto 2006, Giganti 2008]
- lysophospholipase D; Homo sapiens, Rattus norvegicus, Gallus gallus, Mus musculus, Bos taurus, Mammalia, Danio rerio, Streptomyces chromofuscus, Loxosceles sp., Oryctolagus cuniculus, Hemiscorpius lepturus [Ward 1988, Kishi 2006, Song 2005, Tanaka 2004, Kehlen 2004, Clair 2005a, Ferguson 2006, Clair 2005b, Sugimoto 2006, Morishige 2007, Pradere 2007, Savaskan 2007, Nakamura 2007, Nakamura 2008, Ferry 2007, Liu 2007, Tanaka 2006, Jansen 2007, Giganti 2008, Morris 2007, Haga 2008, van Meeteren 2008, Seifert 2008, Wakelam 2008, Li 2009]
- lysophospholipase D; further papers [Fotopoulou 2010, Endo 2009, Koike 2009, Hoeglund 2010b, David 2010, Hausmann 2010, Inoue 2011, Tania 2010, Aoyama 2011, Tsuboi 2011, Jiang 2011, Song 2010, Ueda 2010, Saunders 2011, Kawaguchi 2013, Hausmann 2013, Rancoule 2014, Ino 2012, Wu 2014, Perrakis 2014, Hozumi 2013, Morishige 2013, Tokumura 2012, Borchani 2013, Rahman 2016]
- lysophospholipase D (promotes cell migration, metastasis, and angiogenesis); Mus musculus [van Meeteren 2006]
- lysophospholipase-D; Rattus norvegicus [Jansen 2009b]
- lysoPLD; Homo sapiens, Gallus gallus, Bos taurus, Mus musculus, Mammalia, Rattus norvegicus, Danio rerio, Streptomyces chromofuscus, Loxosceles sp., Oryctolagus cuniculus [Ward 1988, Kishi 2006, Tanaka 2004, Kehlen 2004, Ferguson 2006, Morishige 2007, Nakamura 2008, Liu 2007, Tanaka 2006, Morris 2007, van Meeteren 2006, Haga 2008, Nakasaki 2008, Pamuklar 2009, Tokumura 2009, Li 2009, Liu 2009, Fotopoulou 2010, Endo 2009, David 2010, Zhao 2011, Aoyama 2011, Tsuboi 2011, Ueda 2010, Nishimasu 2011]
- lysoPLD; further papers [Kawaguchi 2013, Ino 2012, Wu 2014, Perrakis 2014, Morishige 2013, Tokumura 2012]
- lysoPLD (plasma lysoPLD is predominant form (863 amino acids), 2 further forms known - first contains 52 residue and second contains 24 residue insertions close to phosphodieseterase domain); Mus musculus [Federico 2008]
- lysoPLD (purified from rat brain nucleus fractions, has the ability to hydrolyze the ester-bond between phoshate and choline in 1-palmitoyl-glycerophoshorylcholine); Rattus norvegicus [Sugimoto 2006]
- lysoPLD (regulates the blood levels of lysophosphatidic acid (LPA)); Homo sapiens [Nakamura 2007]
- lysoPLD/NPP2; Homo sapiens [Song 2005]
- mATX; Mus musculus [Giganti 2008, Kawaguchi 2013]
- mATXgamma; Mus musculus [Giganti 2008]
- NPP-2; Homo sapiens, Mus musculus, Rattus norvegicus [Clair 2005a, Clair 2005b, Savaskan 2007]
- NPP2; Streptomyces chromofuscus, Rattus norvegicus, Homo sapiens, Mus musculus [van Meeteren 2005, Jansen 2005, Jansen 2007, van Meeteren 2008, Seifert 2008, Hoeglund 2010a, Jansen 2009a, Jansen 2009b, Hoeglund 2010b, Koh 2009, David 2010, Albers 2010, Inoue 2011]
- NPP2alpha; Homo sapiens, Mus musculus [Giganti 2008]
- NPP2gamma; Homo sapiens [Giganti 2008]
- nucleotide phosphodiesterase/pyrophosphatase (NPP); Homo sapiens [van Meeteren 2008, Seifert 2008]
- nucleotide pyrophosphatase-phosphodiesterase (belongs to the nucleotide pyrophosphatase (NPP) family of ectoenzymes and exoenzymes); Mus musculus [van Meeteren 2006]
- nucleotide pyrophosphatase/phosphodiesterase 2; Rattus norvegicus [Jansen 2009a, Jansen 2009b]
- PD-Ialpha; Homo sapiens [Inoue 2011]
- PD-Ialpha/ATX (multi-functional and multi-modular, 3 splice variants/isoforms of ATX identified in both human and mouse (autotaxin alpha, beta and gamma, with autotaxin gamma being identical to PD-Ialpha)); Homo sapiens [Yuelling 2008]
- phosphodiesterase Ialpha; Homo sapiens [Inoue 2011]
- phosphodiesterase Ialpha/autotoxin (multi-functional and multi-modular, 3 splice variants/isoforms of ATX identified in both human and mouse (autotaxin alpha, beta and gamma, with autotaxin gamma being identical to phosphodiesterase Ialpha)); Homo sapiens [Yuelling 2008]
- PLD; Streptomyces chromofuscus, Homo sapiens [van Meeteren 2005, Wakelam 2008]
- rhATX S48 recombinant human ATX (rhATX S48) from prokaryotic cells; Homo sapiens [Haga 2008]
- zATX; Danio rerio [Kawaguchi 2013]

References:
[Ward 1988] Ward, W.H.J.; Fersht, A.R. Asymmetry of tyrosyl-tRNA synthetase in solution (1988), Biochemistry, 27, 1041-1049.
[Xie 2004] Xie, Y.; Meier, K.E. Lysophospholipase D and its role in LPA production (2004), Cell. Signal., 16, 975-981.
[Kishi 2006] Kishi, Y.; Okudaira, S.; Kishi, M.; Hama, K.; Shida, D.; Kitayama, J.; Yamori, T.; Aoki, J.; Fujimaki, T.; Arai, H. Autotaxin is overexpressed in glioblastoma multiforme and contributes to cell motility of glioblastoma by converting lysophosphatidylcoholine to lysophosphatidic acid (2006), J. Biol. Chem., 281, 17492-17500.
[Song 2005] Song, J.; Clair, T.; Noh, J.H.; Eun, J.W.; Ryu, S.Y.; Lee, S.N.; Ahn, Y.M.; Kim, S.Y.; Lee, S.H.; Park, W.S.; Yoo, N.J.; Lee, J.Y.; Nam, S.W. Autotaxin (lysoPLD/NPP2) protects fibroblasts from apoptosis through its enzymatic product, lysophosphatidic acid, utilizing albumin-bound substrate (2005), Biochem. Biophys. Res. Commun., 337, 967-975.
[Tanaka 2004] Tanaka, M.; Kishi, Y.; Takanezawa, Y.; Kakehi, Y.; Aoki, J.; Arai, H. Prostatic acid phosphatase degrades lysophosphatidic acid in seminal plasma (2004), FEBS Lett., 571, 197-204.
[Koike 2006] Koike, S.; Keino-Masu, K.; Ohto, T.; Masu, M. The N-terminal hydrophobic sequence of autotaxin (ENPP2) functions as a signal peptide (2006), Genes Cells, 11, 133-142.
[Kehlen 2004] Kehlen, A.; Englert, N.; Seifert, A.; Klonisch, T.; Dralle, H.; Langner, J.; Hoang-Vu, C. Expression, regulation and function of autotaxin in thyroid carcinomas (2004), Int. J. Cancer, 109, 833-838.
[Hama 2004] Hama, K.; Aoki, J.; Fukaya, M.; Kishi, Y.; Sakai, T.; Suzuki, R.; Ohta, H.; Yamori, T.; Watanabe, M.; Chun, J.; Arai, H. Lysophosphatidic acid and autotaxin stimulate cell motility of neoplastic and non-neoplastic cells through LPA1 (2004), J. Biol. Chem., 279, 17634-17639.
[van Meeteren 2005] van Meeteren, L.A.; Ruurs, P.; Christodoulou, E.; Goding, J.W.; Takakusa, H.; Kikuchi, K.; Perrakis, A.; Nagano, T.; Moolenaar, W.H. Inhibition of autotaxin by lysophosphatidic acid and sphingosine 1-phosphate (2005), J. Biol. Chem., 280, 21155-21161.
[Jansen 2005] Jansen, S.; Stefan, C.; Creemers, J.W.; Waelkens, E.; Van Eynde, A.; Stalmans, W.; Bollen, M. Proteolytic maturation and activation of autotaxin (NPP2), a secreted metastasis-enhancing lysophospholipase D (2005), J. Cell Sci., 118, 3081-3089.
[Clair 2005a] Clair, T.; Koh, E.; Ptaszynska, M.; Bandle, R.W.; Liotta, L.A.; Schiffmann, E.; Stracke, M.L. L-histidine inhibits production of lysophosphatidic acid by the tumor-associated cytokine, autotaxin (2005), Lipids Health Dis., 4, DOI:10.1186/1476-511X-4-5.
[Ferguson 2006] Ferguson, C.G.; Bigman, C.S.; Richardson, R.D.; van Meeteren, L.A.; Moolenaar, W.H.; Prestwich, G.D. Fluorogenic phospholipid substrate to detect lysophospholipase D/autotaxin activity (2006), Org. Lett., 8, 2023-2026.
[Clair 2005b] Clair, T.; Koh, E.; Ptaszynska, M.; Bandle, R.W.; Liotta, L.A.; Schiffmann, E.; Stracke, M.L. L-histidine inhibits production of lysophosphatidic acid by the tumor-associated cytokine, autotaxin (2005), Lipids Health Dis., 4, 5-5.
[Sugimoto 2006] Sugimoto, S.; Sugimoto, H.; Aoyama, C.; Aso, C.; Mori, M.; Izumi, T. Purification and characterization of lysophospholipase D from rat brain (2006), Biochim. Biophys. Acta, 1761, 1410-1418.
[Morishige 2007] Morishige, J.; Touchika, K.; Tanaka, T.; Satouchi, K.; Fukuzawa, K.; Tokumura, A. Production of bioactive lysophosphatidic acid by lysophospholipase D in hen egg white (2007), Biochim. Biophys. Acta, 1771, 491-499.
[Pradere 2007] Pradere, J.P.; Tarnus, E.; Gres, S.; Valet, P.; Saulnier-Blache, J.S. Secretion and lysophospholipase D activity of autotaxin by adipocytes are controlled by N-glycosylation and signal peptidase (2007), Biochim. Biophys. Acta, 1771, 93-102.
[Savaskan 2007] Savaskan, N.E.; Rocha, L.; Kotter, M.R.; Baer, A.; Lubec, G.; van Meeteren, L.A.; Kishi, Y.; Aoki, J.; Moolenaar, W.H.; Nitsch, R.; Braeuer, A.U. Autotaxin (NPP-2) in the brain: cell type-specific expression and regulation during development and after neurotrauma (2007), Cell. Mol. Life Sci., 64, 230-243.
[Nakamura 2007] Nakamura, K.; Ohkawa, R.; Okubo, S.; Tozuka, M.; Okada, M.; Aoki, S.; Aoki, J.; Arai, H.; Ikeda, H.; Yatomi, Y. Measurement of lysophospholipase D/autotaxin activity in human serum samples (2007), Clin. Biochem., 40, 274-277.
[Nakamura 2008] Nakamura, K.; Nangaku, M.; Ohkawa, R.; Okubo, S.; Yokota, H.; Ikeda, H.; Aoki, J.; Yatomi, Y. Analysis of serum and urinary lysophospholipase D/autotaxin in nephrotic syndrome (2008), Clin. Chem. Lab. Med., 46, 150-151.
[Ferry 2007] Ferry, G.; Giganti, A.; Coge, F.; Bertaux, F.; Thiam, K.; Boutin, J.A. Functional invalidation of the autotaxin gene by a single amino acid mutation in mouse is lethal (2007), FEBS Lett., 581, 3572-3578.
[Liu 2007] Liu, X.W.; Sok, D.E.; Yook, H.S.; Sohn, C.B.; Chung, Y.J.; Kim, M.R. Inhibition of lysophospholipase D activity by unsaturated lysophosphatidic acids or seed extracts containing 1-linoleoyl and 1-oleoyl lysophosphatidic acid (2007), J. Agric. Food Chem., 55, 8717-8722.
[Tanaka 2006] Tanaka, M.; Okudaira, S.; Kishi, Y.; Ohkawa, R.; Iseki, S.; Ota, M.; Noji, S.; Yatomi, Y.; Aoki, J.; Arai, H. Autotaxin stabilizes blood vessels and is required for embryonic vasculature by producing lysophosphatidic acid (2006), J. Biol. Chem., 281, 25822-25830.
[Jansen 2007] Jansen, S.; Callewaert, N.; Dewerte, I.; Andries, M.; Ceulemans, H.; Bollen, M. An essential oligomannosidic glycan chain in the catalytic domain of autotaxin, a secreted lysophospholipase-D (2007), J. Biol. Chem., 282, 11084-11091.
[Giganti 2008] Giganti, A.; Rodriguez, M.; Fould, B.; Moulharat, N.; Coge, F.; Chomarat, P.; Galizzi, J.P.; Valet, P.; Saulnier-Blache, J.S.; Boutin, J.A.; Ferry, G. Murine and human autotaxin alpha, beta, gamma isoforms: Gene organization, tissue distribution and biochemical characterization (2008), J. Biol. Chem., 283, 7776-7789.
[Morris 2007] Morris, A.J.; Smyth, S.S. Measurement of autotaxin/lysophospholipase D activity (2007), Methods Enzymol., 434, 89-104.
[van Meeteren 2006] van Meeteren, L.A.; Ruurs, P.; Stortelers, C.; Bouwman, P.; van Rooijen, M.A.; Pradere, J.P.; Pettit, T.R.; Wakelam, M.J.; Saulnier-Blache, J.S.; Mummery, C.L.; Moolenaar, W.H.; Jonkers, J. Autotaxin, a secreted lysophospholipase D, is essential for blood vessel formation during development (2006), Mol. Cell. Biol., 26, 5015-5022.
[Haga 2008] Haga, A.; Hashimoto, K.; Tanaka, N.; Nakamura, K.T.; Deyashiki, Y. Scalable purification and characterization of the extracellular domain of human autotaxin from prokaryotic cells (2008), Protein Expr. Purif., 59, 9-17.
[Nakasaki 2008] Nakasaki, T.; Tanaka, T.; Okudaira, S.; Hirosawa, M.; Umemoto, E.; Otani, K.; Jin, S.; Bai, Z.; Hayasaka, H.; Fukui, Y.; Aozasa, K.; Fujita, N.; Tsuruo, T.; Ozono, K.; Aoki, J.; Miyasaka, M. Involvement of the lysophosphatidic acid-generating enzyme autotaxin in lymphocyte-endothelial cell interactions (2008), Am. J. Pathol., 173, 1566-1576.
[Yuelling 2008] Yuelling, L.M.; Fuss, B. Autotaxin (ATX): a multi-functional and multi-modular protein possessing enzymatic lysoPLD activity and matricellular properties (2008), Biochim. Biophys. Acta, 1781, 525-530.
[van Meeteren 2008] van Meeteren, L.A.; Brinkmann, V.; Saulnier-Blache, J.S.; Lynch, K.R.; Moolenaar, W.H. Anticancer activity of FTY720: phosphorylated FTY720 inhibits autotaxin, a metastasis-enhancing and angiogenic lysophospholipase D (2008), Cancer Lett., 266, 203-208.
[Federico 2008] Federico, L.; Pamuklar, Z.; Smyth, S.S.; Morris, A.J. Therapeutic potential of autotaxin/lysophospholipase d inhibitors (2008), Curr. Drug Targets, 9, 698-708.
[Pamuklar 2009] Pamuklar, Z.; Federico, L.; Liu, S.; Umezu-Goto, M.; Dong, A.; Panchatcharam, M.; Fulerson, Z.; Berdyshev, E.; Natarajan, V.; Fang, X.; van Meeteren, L.A.; Moolenaar, W.H.; Mills, G.B.; Morris, A.J.; Smyth, S.S. Autotaxin/lysopholipase D and lysophosphatidic acid regulate murine hemostasis and thrombosis (2009), J. Biol. Chem., 284, 7385-7394.
[Tokumura 2009] Tokumura, A.; Kume, T.; Taira, S.; Yasuda, K.; Kanzaki, H. Altered activity of lysophospholipase D, which produces bioactive lysophosphatidic acid and choline, in serum from women with pathological pregnancy (2009), Mol. Hum. Reprod., 15, 301-310.
[Kanda 2008] Kanda, H.; Newton, R.; Klein, R.; Morita, Y.; Gunn, M.D.; Rosen, S.D. Autotaxin, an ectoenzyme that produces lysophosphatidic acid, promotes the entry of lymphocytes into secondary lymphoid organs (2008), Nat. Immunol., 9, 415-423.
[Seifert 2008] Seifert, A.; Klonisch, T.; Wulfaenger, J.; Haag, F.; Dralle, H.; Langner, J.; Hoang-Vu, C.; Kehlen, A. The cellular localization of autotaxin impacts on its biological functions in human thyroid carcinoma cells (2008), Oncol. Rep., 19, 1485-1491.
[Wakelam 2008] Wakelam, M.; Powner, D.; Pettitt, T. Determination of phospholipase D, lysophospholipase D and DG kinase signaling pathways in disease states by mass spectrometry (2008), Adv. Enzyme Regul., 48, 254-260.
[Iwasawa 2009] Iwasawa, Y.; Fujii, T.; Nagamatsu, T.; Kawana, K.; Okudaira, S.; Miura, S.; Matsumoto, J.; Tomio, A.; Hyodo, H.; Yamashita, T.; Oda, K.; Kozuma, S.; Aoki, J.; Yatomi, Y.; Taketani, Y. Expression of autotaxin, an ectoenzyme that produces lysophosphatidic acid, in human placenta (2009), Am. J. Reprod. Immunol., 62, 90-95.
[Li 2009] Li, S.; Zhang, J. Lipopolysaccharide induces autotaxin expression in human monocytic THP-1 cells (2009), Biochem. Biophys. Res. Commun., 378, 264-268.
[Hoeglund 2010a] Hoeglund, A.B.; Howard, A.L.; Wanjala, I.W.; Pham, T.C.; Parrill, A.L.; Baker, D.L. Characterization of non-lipid autotaxin inhibitors (2010), Bioorg. Med. Chem., 18, 769-776.
[Jansen 2009a] Jansen, S.; Andries, M.; Vekemans, K.; Vanbilloen, H.; Verbruggen, A.; Bollen, M. Rapid clearance of the circulating metastatic factor autotaxin by the scavenger receptors of liver sinusoidal endothelial cells (2009), Cancer Lett., 284, 216-221.
[Liu 2009] Liu, S.; Murph, M.; Panupinthu, N.; Mills, G.B. ATX-LPA receptor axis in inflammation and cancer (2009), Cell Cycle, 8, 3695-3701.
[Fotopoulou 2010] Fotopoulou, S.; Oikonomou, N.; Grigorieva, E.; Nikitopoulou, I.; Paparountas, T.; Thanassopoulou, A.; Zhao, Z.; Xu, Y.; Kontoyiannis, D.L.; Remboutsika, E.; Aidinis, V. ATX expression and LPA signalling are vital for the development of the nervous system (2010), Dev. Biol., 339, 451-464.
[Endo 2009] Endo, T.; Kano, K.; Motoki, R.; Hama, K.; Okudaira, S.; Ishida, M.; Ogiso, H.; Tanaka, M.; Matsuki, N.; Taguchi, R.; Kanai, M.; Shibasaki, M.; Arai, H.; Aoki, J. Lysophosphatidylmethanol is a pan lysophosphatidic acid receptor agonist and is produced by autotaxin in blood (2009), J. Biochem., 146, 283-293.
[Jansen 2009b] Jansen, S.; Andries, M.; Derua, R.; Waelkens, E.; Bollen, M. Domain interplay mediated by an essential disulfide linkage is critical for the activity and secretion of the metastasis-promoting enzyme autotaxin (2009), J. Biol. Chem., 284, 14296-14302.
[Koike 2009] Koike, S.; Keino-Masu, K.; Ohto, T.; Sugiyama, F.; Takahashi, S.; Masu, M. Autotaxin/lysophospholipase D-mediated lysophosphatidic acid signaling is required to form distinctive large lysosomes in the visceral endoderm cells of the mouse yolk sac (2009), J. Biol. Chem., 284, 33561-33570.
[Hoeglund 2010b] Hoeglund, A.B.; Bostic, H.E.; Howard, A.L.; Wanjala, I.W.; Best, M.D.; Baker, D.L.; Parrill, A.L. Optimization of a pipemidic acid autotaxin inhibitor (2010), J. Med. Chem., 53, 1056-1066.
[Ma 2010] Ma, L.; Uchida, H.; Nagai, J.; Inoue, M.; Aoki, J.; Ueda, H. Evidence for de novo synthesis of lysophosphatidic acid in the spinal cord through phospholipase A2 and autotaxin in nerve injury-induced neuropathic pain (2010), J. Pharmacol. Exp. Ther., 333, 540-546.
[Koh 2009] Koh, E.; Bandle, R.W.; Roberts, D.D.; Stracke, M.L.; Clair, T. Novel point mutations attenuate autotaxin activity (2009), Lipids Health Dis., 8, 4-4.
[Im 2010] Im, E.; Motiejunaite, R.; Aranda, J.; Park, E.Y.; Federico, L.; Kim, T.I.; Clair, T.; Stracke, M.L.; Smyth, S.; Kazlauskas, A. PLCgamma activation drives increased production of autotaxin in endothelial cells and LPA-dependent regression (2010), Mol. Cell. Biol., 30, 2401-2410.
[David 2010] David, M.; Wannecq, E.; Descotes, F.; Jansen, S.; Deux, B.; Ribeiro, J.; Serre, C.M.; Gres, S.; Bendriss-Vermare, N.; Bollen, M.; Saez, S.; Aoki, J.; Saulnier-Blache, J.S.; Clezardin, P.; Peyruchaud, O. Cancer cell expression of autotaxin controls bone metastasis formation in mouse through lysophosphatidic acid-dependent activation of osteoclasts (2010), PLoS ONE, 5, e9741.
[Albers 2010] Albers, H.M.; Dong, A.; van Meeteren, L.A.; Egan, D.A.; Sunkara, M.; van Tilburg, E.W.; Schuurman, K.; van Tellingen, O.; Morris, A.J.; Smyth, S.S.; Moolenaar, W.H.; Ovaa, H. Boronic acid-based inhibitor of autotaxin reveals rapid turnover of LPA in the circulation (2010), Proc. Natl. Acad. Sci. USA, 107, 7257-7262.
[Block 2010] Block, R.C.; Duff, R.; Lawrence, P.; Kakinami, L.; Brenna, J.T.; Shearer, G.C.; Meednu, N.; Mousa, S.; Friedman, A.; Harris, W.S.; Larson, M.; Georas, S. The effects of EPA, DHA, and aspirin ingestion on plasma lysophospholipids and autotaxin (2010), Prostaglandins Leukot. Essent. Fatty Acids, 82, 87-95.
[Hausmann 2010] Hausmann, J.; Christodoulou, E.; Kasiem, M.; De Marco, V.; van Meeteren, L.A.; Moolenaar, W.H.; Axford, D.; Owen, R.L.; Evans, G.; Perrakis, A. Mammalian cell expression, purification, crystallization and microcrystal data collection of autotaxin/ENPP2, a secreted mammalian glycoprotein (2010), Acta Crystallogr. Sect. F, 66, 1130-1135.
[Inoue 2011] Inoue, K.; Tanaka, N.; Haga, A.; Yamasaki, K.; Umeda, T.; Kusakabe, Y.; Sakamoto, Y.; Nonaka, T.; Deyashiki, Y.; Nakamura, K.T. Crystallization and preliminary X-ray crystallographic analysis of human autotaxin (2011), Acta Crystallogr. Sect. F, 67, 450-453.
[Tania 2010] Tania, M.; Khan, A.; Zhang, H.; Li, J.; Song, Y. Autotaxin: a protein with two faces (2010), Biochem. Biophys. Res. Commun., 401, 493-497.
[Zhao 2011] Zhao, J.; He, D.; Berdyshev, E.; Zhong, M.; Salgia, R.; Morris, A.J.; Smyth, S.S.; Natarajan, V.; Zhao, Y. Autotaxin induces lung epithelial cell migration through lysoPLD activity-dependent and -independent pathways (2011), Biochem. J., 439, 45-55.
[Aoyama 2011] Aoyama, C.; Sugimoto, H.; Ando, H.; Yamashita, S.; Horibata, Y.; Sugimoto, S.; Satou, M. The heterotrimeric G protein subunits Galphaq and Gbeta1 have lysophospholipase D activity (2011), Biochem. J., 440, 241-250.
[Tsuboi 2011] Tsuboi, K.; Okamoto, Y.; Ikematsu, N.; Inoue, M.; Shimizu, Y.; Uyama, T.; Wang, J.; Deutsch, D.G.; Burns, M.P.; Ulloa, N.M.; Tokumura, A.; Ueda, N. Enzymatic formation of N-acylethanolamines from N-acylethanolamine plasmalogen through N-acylphosphatidylethanolamine-hydrolyzing phospholipase D-dependent and -independent pathways (2011), Biochim. Biophys. Acta, 1811, 565-577.
[East 2010] East, J.E.; Kennedy, A.J.; Tomsig, J.L.; De Leon, A.R.; Lynch, K.R.; Macdonald, T.L. Synthesis and structure-activity relationships of tyrosine-based inhibitors of autotaxin (ATX) (2010), Bioorg. Med. Chem. Lett., 20, 7132-7136.
[Jiang 2011] Jiang, G.; Madan, D.; Prestwich, G.D. Aromatic phosphonates inhibit the lysophospholipase D activity of autotaxin (2011), Bioorg. Med. Chem. Lett., 21, 5098-5101.
[Song 2010] Song, Y.; Dilger, E.; Bell, J.; Barton, W.A.; Fang, X. Large scale purification and characterization of recombinant human autotaxin/lysophospholipase D from mammalian cells (2010), BMB Rep., 43, 541-546.
[Ueda 2010] Ueda, K.; Yoshihara, M.; Nakao, M.; Tanaka, T.; Sano, S.; Fukuzawa, K.; Tokumura, A. Evaluation of inhibitory actions of flavonols and related substances on lysophospholipase D activity of serum autotaxin by a convenient assay using a chromogenic substrate (2010), J. Agric. Food Chem., 58, 6053-6063.
[Saunders 2011] Saunders, L.P.; Cao, W.; Chang, W.C.; Albright, R.A.; Braddock, D.T.; De La Cruz, E.M. Kinetic analysis of autotaxin reveals substrate-specific catalytic pathways and a mechanism for lysophosphatidic acid distribution (2011), J. Biol. Chem., 286, 30130-30141.
[Fulkerson 2011] Fulkerson, Z.; Wu, T.; Sunkara, M.; Kooi, C.V.; Morris, A.J.; Smyth, S.S. Binding of autotaxin to integrins localizes lysophosphatidic acid production to platelets and mammalian cells (2011), J. Biol. Chem., 286, 34654-34663.
[Yukiura 2011] Yukiura, H.; Hama, K.; Nakanaga, K.; Tanaka, M.; Asaoka, Y.; Okudaira, S.; Arima, N.; Inoue, A.; Hashimoto, T.; Arai, H.; Kawahara, A.; Nishina, H.; Aoki, J. Autotaxin regulates vascular development via multiple lysophosphatidic acid (LPA) receptors in zebrafish (2011), J. Biol. Chem., 286, 43972-43983.
[Hausmann 2011] Hausmann, J.; Kamtekar, S.; Christodoulou, E.; Day, J.E.; Wu, T.; Fulkerson, Z.; Albers, H.M.; van Meeteren, L.A.; Houben, A.J.; van Zeijl, L.; Jansen, S.; Andries, M.; Hall, T.; Pegg, L.E.; Benson, T.E.; Kasiem, M.; Harlos, K.; Kooi, C.W.; Smyth, S.S.; Ovaa, H.; Bollen, M.; Morris, A.J.; Moolenaar, W.H.; Perrakis, A. Structural basis of substrate discrimination and integrin binding by autotaxin (2011), Nat. Struct. Mol. Biol., 18, 198-204.
[Nishimasu 2011] Nishimasu, H.; Okudaira, S.; Hama, K.; Mihara, E.; Dohmae, N.; Inoue, A.; Ishitani, R.; Takagi, J.; Aoki, J.; Nureki, O. Crystal structure of autotaxin and insight into GPCR activation by lipid mediators (2011), Nat. Struct. Mol. Biol., 18, 205-212.
[Kawaguchi 2013] Kawaguchi, M.; Okabe, T.; Okudaira, S.; Nishimasu, H.; Ishitani, R.; Kojima, H.; Nureki, O.; Aoki, J.; Nagano, T. Screening and X-ray crystal structure-based optimization of autotaxin (ENPP2) inhibitors, using a newly developed fluorescence probe (2013), ACS Chem. Biol., 8, 1713-1721.
[Hausmann 2013] Hausmann, J.; Perrakis, A.; Moolenaar, W.H. Structure-function relationships of autotaxin, a secreted lysophospholipase D (2013), Adv. Biol. Regul., 53, 112-117.
[Rancoule 2014] Rancoule, C.; Dusaulcy, R.; Treguer, K.; Gres, S.; Attane, C.; Saulnier-Blache, J.S. Involvement of autotaxin/lysophosphatidic acid signaling in obesity and impaired glucose homeostasis (2014), Biochimie, 96, 140-143.
[Ino 2012] Ino, M.; Shimizu, Y.; Tanaka, T.; Tokumura, A. Alterations of plasma levels of lysophosphatidic acid in response to fasting of rats (2012), Biol. Pharm. Bull., 35, 2059-2063.
[Wu 2014] Wu, T.; Kooi, C.V.; Shah, P.; Charnigo, R.; Huang, C.; Smyth, S.S.; Morris, A.J. Integrin-mediated cell surface recruitment of autotaxin promotes persistent directional cell migration (2014), FASEB J., 28, 861-870.
[Perrakis 2014] Perrakis, A.; Moolenaar, W.H. Autotaxin: structure-function and signaling (2014), J. Lipid Res., 55, 1010-1018.
[Hozumi 2013] Hozumi, H.; Hokari, R.; Kurihara, C.; Narimatsu, K.; Sato, H.; Sato, S.; Ueda, T.; Higashiyama, M.; Okada, Y.; Watanabe, C.; Komoto, S.; Tomita, K.; Kawaguchi, A.; Nagao, S.; Miura, S. Involvement of autotaxin/lysophospholipase D expression in intestinal vessels in aggravation of intestinal damage through lymphocyte migration (2013), Lab. Invest., 93, 508-519.
[Morishige 2013] Morishige, J.; Uto, Y.; Hori, H.; Satouchi, K.; Yoshiomoto, T.; Tokumura, A. Lysophosphatidic acid produced by hen egg white lysophospholipase D induces vascular development on extraembryonic membranes (2013), Lipids, 48, 251-262.
[Tokumura 2012] Tokumura, A.; Taira, S.; Kikuchi, M.; Tsutsumi, T.; Shimizu, Y.; Watsky, M.A. Lysophospholipids and lysophospholipase D in rabbit aqueous humor following corneal injury (2012), Prostaglandins Other Lipid Mediat., 97, 83-89.
[Borchani 2013] Borchani, L.; Sassi, A.; Ben Gharsa, H.; Safra, I.; Shahbazzadeh, D.; Ben Lasfar, Z.; El Ayeb, M. The pathological effects of heminecrolysin, a dermonecrotic toxin from Hemiscorpius lepturus scorpion venom are mediated through its lysophospholipase D activity (2013), Toxicon, 68, 30-39.
[Tsuboi 2015] Tsuboi, K.; Okamoto, Y.; Rahman, I.A.; Uyama, T.; Inoue, T.; Tokumura, A.; Ueda, N. Glycerophosphodiesterase GDE4 as a novel lysophospholipase D a possible involvement in bioactive N-acylethanolamine biosynthesis (2015), Biochim. Biophys. Acta, 1851, 537-548 .
[Rahman 2016] Rahman, I.A.; Tsuboi, K.; Hussain, Z.; Yamashita, R.; Okamoto, Y.; Uyama, T.; Yamazaki, N.; Tanaka, T.; Tokumura, A.; Ueda, N. Calcium-dependent generation of N-acylethanolamines and lysophosphatidic acids by glycerophosphodiesterase GDE7 (2016), Biochim. Biophys. Acta, 1861, 1881-1892 .
[Kise 2019] Kise, R.; Okasato, R.; Kano, K.; Inoue, A.; Kawahara, A.; Aoki, J. Identification and biochemical characterization of a second zebrafish autotaxin gene (2019), J. Biochem., 165, 269-275 .
[Mazzocca 2018] Mazzocca, A.; Schoenauer, L.M.; De Nola, R.; Lippolis, A.; Marrano, T.; Loverro, M.; Sabba, C.; Di Naro, E. Autotaxin is a novel molecular identifier of type I endometrial cancer (2018), Med. Oncol., 35, 157 .